Candidate Homo sapiens genes, from OCR of the figure and alias matching: TDO2, IDO1, ID2, AFMID, KYNU, HAAO, QPRT, NAPRT, NMNAT2, NMNAT3, NMNAT1, NADSYN1, NNMT, NAMPT, PNP
Candidate Mus musculus genes, from OCR of the figure and alias matching: Tdo2, Ido1, Id2, Afmid, Kynu, Haao, Qprt, Naprt, Nmnat2, Nmnat3, Nmnat1, Nadsyn1, Nnmt, Nampt, Pnp, nr

Caption: Overview of the study and NAD synthesis pathways. NAD, representing the redox couple NAD+ and NADH, is central to cellular function as it is required for energy metabolism, redox homeostasis, and as a cofactor for NAD-consuming enzymes such as sirtuins, poly(ADP-ribose) polymerases, and CD38 (purple). These enzymes convert NAD to nicotinamide and are essential for cellular processes including gene regulation, cell division and DNA damage repair. NAD is replenished from nicotinamide via the NAD Salvage Pathway (orange). Nicotinamide as well as nicotinic acid, nicotinamide riboside, and nicotinamide mononucleotide (green) are NAD precursors taken up by the diet, with the former three being collectively termed vitamin B3. Nicotinic acid is the precursor for the Preiss-Handler Pathway (grey). Apart from vitamin B3, NAD is also synthesized from the essential amino acid tryptophan via the NAD de novo Synthesis Pathway (blue). When NAD levels are in excess, nicotinamide is either recycled back to NAD or converted to the excretion products 1-methylnicotinamide (1MNA), N-methyl-2-pyridone-5-carboxamide (2PY), and N-methyl-4-pyridone-3-carboxamide (4PY) and excreted in the urine. In addition, nicotinamide is converted to nicotinamide N-oxide by cytochrome P450 under conditions of excess NAD precursor availability (not shown). Enzymes are indicated in red. All metabolites shown in the diagram (black and green) were measured in the present study. Additional metabolites measured but not shown in the diagram are NADP+, creatinine, and the B6 vitamers 4-pyridoxic acid, pyridoxal, pyridoxamine, pyridoxine, and pyridoxal 5’-phosphate (26 metabolites measured in total). Created in BioRender. Cuny, H. (2025) https://BioRender.com/wsgjfl6
Paper: Identification of potential NAD-related biomarkers of recurrent miscarriage risk. Hartmut Cuny, et al. Hum Reprod. 2025 Dec;40(12). PMC12675424, F1
Pathway figure: Study and NAD synthesis pathways
